# The Cyclotide (Cyclotide) Family (TC 9.B.48)

Transporter Classification Database family. Class 9: Incompletely Characterized Transport Systems; subclass 9.B: Putative transport proteins.

Cyclotides (Craik et al., 1999) are topologically unique plant proteins that are exceptionally stable. They comprise approximately 30 amino acids arranged in a head-to-tail cyclized peptide backbone that additionally is restrained by a cystine knot motif. The cystine knot is built from two disulfide bonds, and their connecting backbone segments form an internal ring in the structure that is threaded by a third disulfide bond to form an interlocked and cross-braced structure. Superimposed on this cystine knot core are a β-sheet and a series of turns displaying surface-exposed loops (Poth et al., 2011).

Cyclotides have a diversity of peptide sequences in their backbone loops and have a broad range of biological activities, including uterotonic, anti-HIV, antimicrobial (Tam et al., 1999), and anticancer activities (Svangård et al., 2007). Accordingly, they are of great interest for pharmaceutical applications. Some plants from which they are derived are used in indigenous medicines, including kalata-kalata, a tea from the plant Oldenlandia affinis, which is used for accelerating childbirth in Africa and contains the prototypic cyclotide kalata B1, kB1 (Henriques et al., 2011). This ethnobotanical use and recent biophysical studies illustrate the remarkable stability of cyclotides; i.e., they survive boiling and ingestion, observations unprecedented for conventional peptides. Their exceptional stability has led to their use as templates in peptide-based drug design applications, where the grafting of bioactive peptide sequences into a cyclotide framework offers a new approach to stabilize peptide-based therapeutics, thereby overcoming one of the major limitations of peptides as drugs.

The natural function of cyclotides appears to be in plant defense, based on their pesticidal activities, including insecticidal, nematocidal, and molluscicidal activities. These activities appear to be mediated by selective membrane binding and disruption (Barbeta et al., 2008; Huang et al., 2009) that occurs as a result of cyclotides having a surface-exposed patch of hydrophobic residues. Individual plants typically contain dozens of cyclotides, expressed in multiple tissues, including flowers, leaf, and seeds, leading to their description as a natural combinatorial template. Plants presumably use this combinatorial strategy to target multiple pests or to reduce the possibility of an individual pest species developing resistance to the protective cyclotide armory. More than 170 cyclotides have been sequenced, although it is estimated that the family probably comprises around 50,000 members, making it a particularly large family of plant proteins (Gruber et al., 2008).

Cyclotides have been found in the Rubiaceae (coffee), Violaceae (violet), Cucurlitaceae (Cucurbit or gourd) and Fabaceae (legume) families. The stability of cyclic peptides in harsh biological milieu may be responsible for their multiple biosynthetic pathways.